Possible Homo sapiens genes, matched automatically to the figure's text: LRPAP1, AIP, MTOR, RYR2

Caption: Working model of the role of FKBP1b in aging-related Ca2+ dyshomeostasis. A, In young subjects, neuronal FKBP1b exerts strong tonic inhibitory effects on two pathways: the Ca2+regulatory pathway and the mTOR signaling pathway. In the Ca2+regulatory pathway, FKBP1b inhibits cytosolic Ca2+ rises generated by extracellular influx via L-VGCCs (1) and intracellular release from RYRs (2), by inhibiting both channel types directly (3, 4). In the mTOR pathway, FKBP inhibition of mTOR (5) helps maintain the balance between growth-stimulating and autophagy-suppressing effects of mTOR. B, With aging (mimicked by FKBP1b knockdown), a decline of FKBP1b expression/function leads to weakened inhibition of both pathways and concomitant increases in both Ca2+ and mTOR signaling. Increased Ca2+signaling results in dampened neuronal excitability and function, whereas mTOR disinhibition leads to aberrant increases in growth signaling as well as decreased autophagy. C, Rapamycin in young subjects exerts opposite effects on FKBP inhibition in the two pathways, mimicking the effect of aging of weakened FKBP inhibition in the Ca2+pathway (B) but paradoxically augmenting FKBP inhibition of the mTOR pathway (C).
Paper: Disrupting Function of FK506-Binding Protein 1b/12.6 Induces the Ca2+-Dysregulation Aging Phenotype in Hippocampal Neurons. John C. Gant, et al. J Neurosci. 2011 Feb 2;31(5):1693-1703. PMC3092371, F7
Pathway figure: Working model of the role of FKBP1b in aging-related Ca2+ dyshomeostasis
